Ligand: AG-270
Type: synthetic organic

Targets:
1. methionine adenosyltransferase 2A [MAT2A] (allosteric modulator, inhibition; pIC50 7.2; human; PMID 39309689)
2. methionine adenosyltransferase 2A [MAT2A] (allosteric modulator, inhibition; pIC50 7.8; human; PMID 33829783)